Purine metabolism in Papiliotrema laurentii
Subsystem of papla-GEM, a genome-scale metabolic model of Papiliotrema laurentii. It holds 76 reactions and 41 genes.

1. 3',5'-cyclic-nucleotide phosphodiesterase, EC 3.1.4.53
   3',5'-cyclic dAMP + H2O -> dAMP + H+  (cytoplasm)
   Genes: PAPLA_03615

2. 3',5'-cyclic-nucleotide phosphodiesterase, EC 3.1.4.53
   3',5'-cyclic IMP + H2O -> H+ + IMP  (cytoplasm)
   Genes: PAPLA_03615

3. adenylosuccinate synthase, EC 6.3.4.4
   GTP + IMP + L-aspartate -> adenylo-succinate + GDP + 2 H+ + phosphate  (cytoplasm)
   Genes: PAPLA_00362

4. adenylosuccinate lyase, EC 4.3.2.2
   adenylo-succinate <-> AMP + fumarate  (cytoplasm)
   Genes: PAPLA_04947

5. IMP dehydrogenase, EC 1.1.1.205
   H2O + IMP + NAD -> H+ + NADH + xanthosine-5-phosphate  (cytoplasm)
   Genes: PAPLA_01534

6. GMP synthase, EC 6.3.5.2
   ATP + H2O + L-glutamine + xanthosine-5-phosphate -> AMP + diphosphate + GMP + 2 H+ + L-glutamate  (cytoplasm)
   Genes: PAPLA_02239

7. guanylate kinase, EC 2.7.4.8
   ATP + GMP -> ADP + GDP  (cytoplasm)
   Genes: PAPLA_00832

8. guanylate kinase (GMP:dATP), EC 2.7.4.8
   dATP + GMP <-> dADP + GDP  (cytoplasm)
   Genes: PAPLA_00832

9. nucleoside diphosphate kinase, EC 2.7.4.6
   ATP + dADP -> ADP + dATP  (cytoplasm)
   Genes: PAPLA_01099 or PAPLA_04870

10. inosine monophosphate cyclohydrolase, EC 2.1.2.3, 3.5.4.10
   phosphoribosyl-formamido-carboxamide <-> H2O + IMP  (cytoplasm)
   Genes: PAPLA_05237

11. 3',5'-cyclic-nucleotide phosphodiesterase, EC 3.1.4.53
   3',5'-cyclic CMP + H2O -> CMP + H+  (cytoplasm)
   Genes: PAPLA_03615

12. adenosine kinase, EC 2.7.1.20
   adenosine + ATP -> ADP + AMP + H+  (cytoplasm)
   Genes: PAPLA_02624

13. adenosine monophosphate deaminase, EC 3.5.4.6
   AMP + H+ + H2O -> ammonium + IMP  (cytoplasm)
   Genes: PAPLA_02769

14. adenylate cyclase, EC 4.6.1.1
   ATP -> 3',5'-cyclic AMP + diphosphate  (cytoplasm)
   Genes: PAPLA_06334

15. 3',5'-cyclic-nucleotide phosphodiesterase, EC 3.1.4.17, 3.1.4.53
   3',5'-cyclic AMP + H2O -> AMP + H+  (cytoplasm)
   Genes: PAPLA_03615

16. adenylate kinase, EC 2.7.4.3
   AMP + ATP -> 2 ADP  (cytoplasm)
   Genes: PAPLA_01917 or PAPLA_02396 or PAPLA_02489

17. adenylate kinase, EC 2.7.4.10
   AMP + ATP -> 2 ADP  (mitochondrion)
   Genes: PAPLA_02396 or PAPLA_02489

18. adenylate kinase (GTP), EC 2.7.4.10
   AMP + GTP <-> ADP + GDP  (mitochondrion)
   Genes: PAPLA_02396 or PAPLA_02489

19. allantoinase, reaction, EC 3.5.2.5
   allantoin + H2O <-> allantoate + H+  (cytoplasm)
   Genes: PAPLA_02486

20. allantoate amidinohydrolase, EC 3.5.3.4
   allantoate + H2O <-> urea + ureidoglycolic acid  (cytoplasm)
   Genes: PAPLA_02905

21. ureidoglycolate hydrolase, EC 4.3.2.3
   2 H+ + H2O + ureidoglycolic acid -> 2 ammonium + CO2 + glyoxylate  (cytoplasm)
   Genes: PAPLA_02905

22. ATPase, cytosolic, EC 3.6.1.5, 3.6.3.6
   ATP [cytoplasm] + H2O [cytoplasm] -> ADP [cytoplasm] + H+ [extracellular] + phosphate [cytoplasm]
   Genes: PAPLA_05894

23. deoxyguanylate kinase (dGMP:ATP), EC 2.7.4.8
   ATP + dGMP <-> ADP + dGDP  (cytoplasm)
   Genes: PAPLA_00832

24. nucleoside diphosphate kinase, EC 2.7.4.6
   ATP + dGDP -> ADP + dGTP  (cytoplasm)
   Genes: PAPLA_01099 or PAPLA_04870

25. guanine deaminase, EC 3.5.4.3
   guanine + H+ + H2O -> 9H-xanthine + ammonium  (cytoplasm)
   Genes: PAPLA_02587

26. xanthine dehydrogenase, EC 1.17.1.4
   9H-xanthine + H2O + NAD -> urate + H+ + NADH  (cytoplasm)
   Genes: PAPLA_05190
   Evidence: PMID 1365, 2958, 2005, 04686

27. urate oxidase, EC 1.7.3.3
   urate + H2O + oxygen -> 5-hydroxyisourate + hydrogen peroxide  (cytoplasm)
   Genes: PAPLA_06113
   Evidence: PMID 1365, 2958, 2005, 04686

28. nucleoside diphosphatase, EC 3.6.1.5
   ADP + H2O -> AMP + H+ + phosphate  (cytoplasm)
   Genes: PAPLA_05894

29. nucleoside diphosphatase, EC 3.6.1.5
   GDP + H2O -> GMP + H+ + phosphate  (cytoplasm)
   Genes: PAPLA_05894

30. nucleoside diphosphatase, EC 3.6.1.5
   H2O + UDP -> H+ + phosphate + UMP  (cytoplasm)
   Genes: PAPLA_05894

31. nucleoside triphosphatase, EC 3.6.1.5
   GTP + H2O -> GDP + H+ + phosphate  (cytoplasm)
   Genes: PAPLA_00471 or PAPLA_00483 or PAPLA_00760 or PAPLA_03664 or PAPLA_05894

32. pyruvate kinase, EC 2.7.1.40
   ADP + H+ + phosphoenolpyruvate -> ATP + pyruvate  (cytoplasm)
   Genes: PAPLA_05564

33. ribonucleotide reductase, EC 1.17.4.1
   ADP + TRX1 -> dADP + H2O + TRX1 disulphide  (cytoplasm)
   Genes: PAPLA_00211 or PAPLA_01944 or PAPLA_02335

34. ribonucleotide reductase, EC 1.17.4.1
   ADP + TRX1 -> dADP + H2O + TRX1 disulphide  (nucleus)
   Genes: PAPLA_00211 or PAPLA_01944 or PAPLA_02335

35. ribonucleotide reductase, EC 1.17.4.1
   CDP + TRX1 -> dCDP + H2O + TRX1 disulphide  (nucleus)
   Genes: PAPLA_00211 or PAPLA_01944 or PAPLA_02335

36. ribonucleotide reductase, EC 1.17.4.1
   GDP + TRX1 -> dGDP + H2O + TRX1 disulphide  (cytoplasm)
   Genes: PAPLA_00211 or PAPLA_01944 or PAPLA_02335

37. ribonucleotide reductase, EC 1.17.4.1
   GDP + TRX1 -> dGDP + H2O + TRX1 disulphide  (nucleus)
   Genes: PAPLA_00211 or PAPLA_01944 or PAPLA_02335

38. sulfate adenylyltransferase, EC 2.7.7.4
   ATP + H+ + sulphate -> 5'-adenylyl sulfate + diphosphate  (cytoplasm)
   Genes: PAPLA_06271

39. adenylyl-sulfate kinase, EC 2.7.1.25
   5'-adenylyl sulfate + ATP -> 3'-phospho-5'-adenylyl sulfate + ADP + H+  (cytoplasm)
   Genes: PAPLA_06271

40. ADP-ribose ribophosphohydrolase, EC 3.6.1.13
   H2O + ADP-ribose -> AMP + 2 H+ + ribose-5-phosphate  (cytoplasm)
   Genes: PAPLA_00737

41. phosphoribosylpyrophosphate synthetase, EC 2.7.6.1
   ATP + ribose-5-phosphate -> AMP + H+ + PRPP  (cytoplasm)
   Genes: PAPLA_00298 or PAPLA_00871

42. adenine phosphoribosyltransferase, EC 2.4.2.7
   adenine + PRPP -> AMP + diphosphate  (cytoplasm)
   Genes: PAPLA_02691

43. guanine phosphoribosyltransferase, EC 2.4.2.8
   guanine + PRPP -> diphosphate + GMP  (cytoplasm)
   Genes: PAPLA_05185

44. hypoxanthine phosphoribosyltransferase (Hypoxanthine), EC 2.4.2.8
   hypoxanthine + PRPP -> diphosphate + IMP  (cytoplasm)
   Genes: PAPLA_05185

45. phosphoribosylpyrophosphate amidotransferase, EC 2.4.2.14
   H2O + L-glutamine + PRPP -> 5-phosphoribosylamine + diphosphate + L-glutamate  (cytoplasm)
   Genes: PAPLA_00644

46. phosphoribosylglycinamidine synthetase, EC 6.3.3.1, 6.3.4.13
   5-phosphoribosylamine + ATP + L-glycine -> 5-phospho-ribosyl-glycineamide + ADP + H+ + phosphate  (cytoplasm)
   Genes: PAPLA_03248

47. glycinamide ribonucleotide transformylase, EC 2.1.2.-
   5-phospho-ribosyl-glycineamide + ATP + formate -> 5'-phosphoribosyl-N-formylglycineamide + ADP + phosphate  (cytoplasm)
   Genes: PAPLA_04906

48. 5'-phosphoribosylformyl glycinamidine synthetase, EC 6.3.5.3
   5'-phosphoribosyl-N-formylglycineamide + ATP + H2O + L-glutamine -> 5'-phosphoribosyl-N-formylglycineamidine + ADP + H+ + L-glutamate + phosphate  (cytoplasm)
   Genes: PAPLA_06146

49. phopshoribosylaminoimidazole synthetase, EC 6.3.3.1, 6.3.4.13
   5'-phosphoribosyl-N-formylglycineamidine + ATP -> 5'-phosphoribosyl-5-aminoimidazole + ADP + 2 H+ + phosphate  (cytoplasm)
   Genes: PAPLA_03248

50. phosphoribosylaminoimidazole-carboxylase, EC 4.1.1.21
   5'-phosphoribosyl-5-aminoimidazole + ATP + CO2 + H2O -> ADP + H+ + phosphate + phosphoribosyl-carboxy-aminoimidazole  (cytoplasm)
   Genes: PAPLA_04906

51. phosphoribosyl amino imidazolesuccinocarbozamide synthetase, EC 6.3.2.6
   ATP + L-aspartate + phosphoribosyl-carboxy-aminoimidazole -> 5'-phosphoribosyl-4-(N-succinocarboxamide)-5-aminoimidazole + ADP + H+ + phosphate  (cytoplasm)
   Genes: PAPLA_04574

52. adenylosuccinate lyase (AICAR), EC 4.3.2.2
   5'-phosphoribosyl-4-(N-succinocarboxamide)-5-aminoimidazole -> AICAR + fumarate  (cytoplasm)
   Genes: PAPLA_04947

53. phosphoribosylaminoimidazolecarboxamide formyltransferase, EC 2.1.2.3, 3.5.4.10
   10-formyl-THF + AICAR <-> phosphoribosyl-formamido-carboxamide + THF  (cytoplasm)
   Genes: PAPLA_05237

54. glycinamide ribotide transformylase, EC 2.1.2.2
   10-formyl-THF + 5-phospho-ribosyl-glycineamide -> 5'-phosphoribosyl-N-formylglycineamide + H+ + THF  (cytoplasm)

55. phosphopentomutase, EC 5.4.2.2, 5.4.2.7
   alpha-D-ribose 1-phosphate(2-) <-> ribose-5-phosphate  (cytoplasm)

56. GTP diphosphohydrolase (diphosphate-forming);, EC 3.6.1.19
   GTP + H2O -> diphosphate + GMP + H+  (cytoplasm)
   Genes: PAPLA_04480

57. GTP diphosphate-lyase (cyclizing; 3',5'-cyclic-GMP-forming), EC 4.6.1.1
   GTP + H2O -> 3',5'-cyclic GMP + diphosphate + H+  (cytoplasm)
   Genes: PAPLA_06334

58. 3',5'-cyclic-nucleotide phosphodiesterase, EC 3.1.4.53
   3',5'-cyclic GMP + H2O -> GMP + H+  (cytoplasm)
   Genes: PAPLA_03615

59. nucleoside diphosphate kinase, EC 2.7.4.6
   ATP + dTDP -> ADP + dTTP  (cytoplasm)
   Genes: PAPLA_01099 or PAPLA_04870

60. nucleoside diphosphate kinase, EC 2.7.4.6
   ATP + GDP -> ADP + GTP  (cytoplasm)
   Genes: PAPLA_01099 or PAPLA_04870

61. nucleoside diphosphate kinase, EC 2.7.4.6
   ATP + dIDP <-> ADP + dITP  (cytoplasm)
   Genes: PAPLA_01099 or PAPLA_04870

62. 2'-Deoxyinosine-5'-triphosphate pyrophosphohydrolase, EC 3.6.1.19
   dITP + H2O -> 2'-deoxyinosine-5-phosphate + diphosphate + H+  (cytoplasm)
   Genes: PAPLA_04480

63. nucleoside diphosphate kinase, EC 2.7.4.6
   ATP + dUDP <-> ADP + dUTP  (cytoplasm)
   Genes: PAPLA_01099 or PAPLA_04870

64. nucleoside-diphosphate kinase (ATP:UDP), EC 2.7.4.6
   ATP + UDP -> ADP + UTP  (cytoplasm)
   Genes: PAPLA_01099 or PAPLA_04870

65. nucleoside triphosphatase, EC 3.6.1.5
   H2O + UTP -> H+ + phosphate + UDP  (cytoplasm)
   Genes: PAPLA_05894

66. phosphoglucomutase, EC 5.4.2.2
   D-glucose 6-phosphate <-> D-glucose 1-phosphate  (cytoplasm)

67. sulfate adenylyltransferase (ADP), EC 2.7.7.5, 2.7.7.53
   ADP + H+ + sulphate -> 5'-adenylyl sulfate + phosphate  (cytoplasm)

68. nucleoside diphosphatase, EC 3.6.1.5
   CDP + H2O -> CMP + H+ + phosphate  (cytoplasm)
   Genes: PAPLA_05894

69. nucleoside diphosphatase, EC 3.6.1.5
   H2O + IDP -> H+ + IMP + phosphate  (cytoplasm)
   Genes: PAPLA_05894

70. nucleoside triphosphatase, EC 3.6.1.5
   CTP + H2O -> CDP + H+ + phosphate  (cytoplasm)
   Genes: PAPLA_05894

71. ribonucleotide reductase, EC 1.17.4.1
   CDP + TRX1 -> dCDP + H2O + TRX1 disulphide  (cytoplasm)
   Genes: PAPLA_00211 or PAPLA_01944 or PAPLA_02335

72. nucleoside diphosphate kinase, EC 2.7.4.6
   ATP + dCDP -> ADP + dCTP  (cytoplasm)
   Genes: PAPLA_01099 or PAPLA_04870

73. nucleoside diphosphate kinase, EC 2.7.4.6
   ATP + CDP -> ADP + CTP  (cytoplasm)
   Genes: PAPLA_01099 or PAPLA_04870

74. nucleoside triphosphatase, EC 3.6.1.5
   H2O + ITP -> H+ + IDP + phosphate  (cytoplasm)
   Genes: PAPLA_05894

75. nucleoside diphosphate kinase, EC 2.7.4.6
   ATP + IDP -> ADP + ITP  (cytoplasm)
   Genes: PAPLA_01099 or PAPLA_04870

76. Inosine 5'-triphosphate pyrophosphohydrolase, EC 3.6.1.19
   H2O + ITP -> diphosphate + H+ + IMP  (cytoplasm)
   Genes: PAPLA_04480

Genes: PAPLA_03615, PAPLA_06146, PAPLA_02691, PAPLA_02624, PAPLA_02769, PAPLA_06334, PAPLA_01917, PAPLA_02396, PAPLA_02489, PAPLA_04947, PAPLA_00362, PAPLA_06271, PAPLA_02905, PAPLA_02486, PAPLA_05894, PAPLA_00832, PAPLA_02239, PAPLA_02587, PAPLA_05185, PAPLA_01534, PAPLA_05237, PAPLA_00471, PAPLA_00483, PAPLA_00760, PAPLA_03664, PAPLA_03248, PAPLA_04574, PAPLA_04906, PAPLA_00644, PAPLA_00298, PAPLA_00871, PAPLA_05564, PAPLA_00211, PAPLA_01944, PAPLA_02335, PAPLA_00737, PAPLA_05190, PAPLA_06113, PAPLA_04480, PAPLA_01099, PAPLA_04870